Pathway: L-methionine biosynthesis via salvage pathway
Organism: Microcystis aeruginosa (strain NIES-843 / IAM M-2473)

Class: Amino-acid biosynthesis

Sub-pathway: L-methionine from S-methyl-5-thio-alpha-D-ribose 1-phosphate
Step 1 of 6: Methylthioribose-1-phosphate isomerase, gene mtnA (MAE_38400), UniProt B0JPT8, EC 5.3.1.23
  5-(methylsulfanyl)-alpha-D-ribose 1-phosphate = 5-(methylsulfanyl)-D-ribulose 1-phosphate [RHEA:19989]
  Function: Catalyzes the interconversion of methylthioribose-1-phosphate (MTR-1-P) into methylthioribulose-1-phosphate (MTRu-1-P).
  Evidence for the pathway: by sequence model
Step 2 of 6: Methylthioribulose-1-phosphate dehydratase, gene mtnB (MAE_48300), UniProt B0JVQ9, EC 4.2.1.109
  5-(methylsulfanyl)-D-ribulose 1-phosphate = 5-methylsulfanyl-2,3-dioxopentyl phosphate + H2O [RHEA:15549]
  Cofactors: Zn(2+)
  Function: Catalyzes the dehydration of methylthioribulose-1-phosphate (MTRu-1-P) into 2,3-diketo-5-methylthiopentyl-1-phosphate (DK-MTP-1-P).
  Evidence for the pathway: by sequence model
Step 3 of 6: 2,3-diketo-5-methylthiopentyl-1-phosphate enolase, gene mtnW (MAE_13070), UniProt B0JTU1, EC 5.3.2.5
  5-methylsulfanyl-2,3-dioxopentyl phosphate = 2-hydroxy-5-methylsulfanyl-3-oxopent-1-enyl phosphate [RHEA:18769]
  Cofactors: Mg(2+)
  Function: Catalyzes the enolization of 2,3-diketo-5-methylthiopentyl-1-phosphate (DK-MTP-1-P) into 2-hydroxy-3-keto-5-methylthiopentenyl-1-phosphate (HK-MTPenyl-1-P).
  Evidence for the pathway: by sequence model
Step 4 of 6: 2-hydroxy-3-keto-5-methylthiopentenyl-1-phosphate phosphatase, gene mtnX (MAE_51120), UniProt B0JX47, EC 3.1.3.87
  2-hydroxy-5-methylsulfanyl-3-oxopent-1-enyl phosphate + H2O = 1,2-dihydroxy-5-(methylsulfanyl)pent-1-en-3-one + phosphate [RHEA:14481]
  Evidence for the pathway: by sequence model
Step 5 of 6: Acireductone dioxygenase, gene mtnD (MAE_46350), UniProt B0JUK9, EC 1.13.11.54, 1.13.11.53
  1,2-dihydroxy-5-(methylsulfanyl)pent-1-en-3-one + O2 = 3-(methylsulfanyl)propanoate + CO + formate + 2 H(+) [RHEA:14161]
  1,2-dihydroxy-5-(methylsulfanyl)pent-1-en-3-one + O2 = 4-methylsulfanyl-2-oxobutanoate + formate + 2 H(+) [RHEA:24504]
  Cofactors: Fe(2+), Ni(2+)
  Evidence for the pathway: by sequence model
